BotRMT1, C-methyltransferase (MITE MITE0000049; uniprot K4MHV5, genpept AFV25480.1)

Organism: Streptomyces sp. BC16019
Cluster: bottromycin A2 (MIBiG BGC0000469)
Cofactors: SAM, FeS

Reaction 1: methylation. Catalysis of radical C-methylation of Phe6 of bottromycin-precursor after precursor Met cleavage.
  CSCC[C@H](NC(=O)[C@H](CS)NC(=O)[C@H](CC(=O)O)NC(=O)[C@H](Cc1ccccc1)NC(=O)[C@@H](NC(=O)[C@@H](NC(=O)[C@@H](NC(=O)[C@@H]1CCCN1C(=O)CN)C(C)C)C(C)C)C(C)C)C(=O)O => CSCC[C@H](NC(=O)[C@H](CS)NC(=O)[C@H](CC(=O)O)NC(=O)[C@@H](NC(=O)[C@@H](NC(=O)[C@@H](NC(=O)[C@@H](NC(=O)[C@@H]1CCCN1C(=O)CN)C(C)C)C(C)C)C(C)C)[C@@H](C)c1ccccc1)C(=O)O (Bottromycin A2-precursor peptide with cleaved N-terminal Met, first 10 AAs.) [intermediate]
  reaction SMARTS: [#6:1]-[#16:2]-[#6:3]-[#6:4]-[#6@H:5](-[#7:6]-[#6:7](=[O:8])-[#6@H:9](-[#6:10]-[#16:11])-[#7:12]-[#6:13](=[O:14])-[#6@H:15](-[#6:16]-[#6:17](-[#8:19])=[O:18])-[#7:20]-[#6:21](=[O:22])-[#6@H:23](-[#6:24]-[c:25]1[c:26][c:27][c:28][c:29][c:30]1)-[#7:31]-[#6:32](=[O:33])-[#6@@H:34](-[#7:35]-[#6:36](=[O:37])-[#6@@H:38](-[#7:39]-[#6:40](=[O:41])-[#6@@H:42](-[#7:43]-[#6:44](=[O:45])-[#6@@H:46]-1-[#6:47]-[#6:48]-[#6:49]-[#7:50]-1-[#6:51](=[O:52])-[#6H2:53]-[#7H2:54])-[#6:55](-[#6:65])-[#6:66])-[#6:56](-[#6:57])-[#6:58])-[#6:59](-[#6:60])-[#6:61])-[#6:62]=[O:63]>>[#6:1]-[#16:2]-[#6:3]-[#6:4]-[#6@H:5](-[#7:6]-[#6:7](=[O:8])-[#6@H:9](-[#6:10]-[#16:11])-[#7:12]-[#6:13](=[O:14])-[#6@H:15](-[#6:16]-[#6:17](-[#8:19])=[O:18])-[#7:20]-[#6:21](=[O:22])-[#6@@H:23](-[#7:31]-[#6:32](=[O:33])-[#6@@H:34](-[#7:35]-[#6:36](=[O:37])-[#6@@H:38](-[#7:39]-[#6:40](=[O:41])-[#6@@H:42](-[#7:43]-[#6:44](=[O:45])-[#6@@H:46]-1-[#6:47]-[#6:48]-[#6:49]-[#7:50]-1-[#6:51](=[O:52])-[#6H2:53]-[#7H2:54])-[#6:55](-[#6:65])-[#6:66])-[#6:56](-[#6:57])-[#6:58])-[#6:59](-[#6:60])-[#6:61])-[#6@@H:24](-[#6:67])-[c:25]1[c:26][c:27][c:28][c:29][c:30]1)-[#6:62]=[O:63]
  evidence: Knock-out studies; doi:10.1039/C2SC21190D, doi:10.1039/d0np00097c

References: doi:10.1039/C2SC21190D, doi:10.1039/d0np00097c, doi:10.1016/j.chembiol.2012.08.013